Organism: Homo sapiens
Source: DIANA-TarBase

Experimentally supported targets (167):
SLC25A24, EZR, ZNF827, RNGTT, SEC61A1, PDCD4, RIF1, ASH1L, B4GALT5, ITSN2, ZNF451, BRD9, DCAF7, TTC3, FLI1, RB1CC1, MSL1, FNIP1, RBM17, TMEM132B, TUSC3, WDR48, LARP1, SERP1, HLA-E,
GSK3B, PJA2, ZMYM4, CAVIN1, COL3A1, RASA3, ELL2, KLF6, FNDC3B, AGPAT5, USP4, RAB22A, IL6ST, POSTN, INO80D, EIF3M, BDP1, AP3M1, UBE2H, RAB14, PTTG1IP, CTBP1, RPL24, EIF5B, WEE1,
MCL1, AHNAK, BSDC1, MAP3K5, HSPG2, PLP2, ANKRD17, STARD3NL, PDE4DIP, PTPN1, RAB40B, MAP1A, TGFBR2, BCL2L2, CFAP97, OSGIN2, HSP90AA1, TPT1, RNF170, PTGR1, ARRDC3, EEF2, AKAP11, USP9X, EGR1,
DENND5A, UBE2Z, FZD1, VEZT, BIRC2, CCDC120, MTRNR2L8, CNOT6L, SLC38A1, RAPH1, SENP1, CTNNA1, TET2, M6PR, GBE1, MAP4, TPP1, PRRC2B, ST3GAL1, RPS23, CUZD1, DDB1, HEATR5A, USP10, SAT1,
FBXW2, GIGYF2, RAD23B, TNRC6B, DICER1, MAPK1IP1L, SHOC2, AP1S2, SDHD, NTN4, HAPSTR1, POLR3D, SSRP1, SCG2, SOD2, CCND1, KHDC4, CASZ1, RBBP5, PPP1R9A, DPP8, TCF12, ATP2B4, FBN2, KHDRBS1,
RTN3, PLB1, EDEM1, EXOC6B, TMEM263, RASSF3, RANBP2, UBXN4, PICALM, KIF5C, MAPRE1, CANX, IGF2R, GTPBP2, R3HCC1L, CDC50A, GON4L, SMC3, GTF2H5, BAG3, RIMOC1, CORO1C, NFAT5, SMG1, GREM1,
QSER1, ANLN, ST8SIA3, NBN, UBE2I, HERPUD1, CDC23, TCP1, TCF7L2, TIMP2, PPT1, CSNK1A1, CXCL3, SNAI2, SYVN1, BEX2, NMT1

microRNA: hsa-miR-204-5p
